MNXR95488: Adrenaline secretion via secretory vesicle (ATP driven)

Reaction: 2 H(+) [side 1] + 3 (R)-adrenaline [side 2] + 2 ADP [side 1] + 2 phosphate [side 1] = 3 (R)-adrenaline [side 1] + 2 ATP [side 1] + 2 H2O [side 1]
Mass and charge balanced. Transport between compartments.
Compounds:
- H(+) (MNXM1; mnx:PROTON), H, charge 1, SMILES [H+]
- (R)-adrenaline (MNXM31772; chebi:71406), C9H14NO3, charge 1, SMILES C[NH2+]C[C@H](O)C1=CC=C(O)C(O)=C1
- ADP (MNXM40333; chebi:456216), C10H12N5O10P2, charge -3, SMILES NC1=NC=NC2=C1N=CN2[C@@H]1O[C@H](COP(=O)([O-])OP(=O)([O-])[O-])[C@@H](O)[C@H]1O
- phosphate (MNXM9; chebi:43474), HO4P, charge -2, SMILES [H]OP(=O)([O-])[O-]
- ATP (MNXM3; chebi:30616), C10H12N5O13P3, charge -4, SMILES NC1=NC=NC2=C1N=CN2[C@@H]1O[C@H](COP(=O)([O-])OP(=O)([O-])OP(=O)([O-])[O-])[C@@H](O)[C@H]1O
- H2O (WATER; mnx:WATER), H2O, charge 0, SMILES [H]O[H]

The same reaction in each source database:
- BiGG ADRNLPVESSEC (Adrenaline secretion via secretory vesicle (ATP driven)): 2 ADP C10H12N5O10P2 [cytosol] + 2 H+ [cytosol] + 2 Phosphate [cytosol] + 3 Adrenaline [extracellular] = 2 ATP C10H12N5O13P3 [cytosol] + 2 H2O H2O [cytosol] + 3 Adrenaline [cytosol]
